PKC-alpha-PLD1-PLC-gamma-2 signaling complex, lacritin stimulated

Organism: Homo sapiens

Subunits:
1-phosphatidylinositol 4,5-bisphosphate phosphodiesterase gamma-2 (PLCG2, UniProt P16885), EC 3.1.4.11. The production of the second messenger molecules diacylglycerol (DAG) and inositol 1,4,5-trisphosphate (IP3) is mediated by activated phosphatidylinositol-specific phospholipase C enzymes. It is a crucial enzyme in transmembrane signaling.
Phospholipase D1 (PLD1, UniProt Q13393), EC 3.1.4.4. Implicated as a critical step in numerous cellular pathways, including signal transduction, membrane trafficking, and the regulation of mitosis. May be involved in the regulation of perinuclear intravesicular membrane traffic (By similarity).
Protein kinase C alpha type (PRKCA, UniProt P17252), EC 2.7.11.13. Calcium-activated, phospholipid- and diacylglycerol (DAG)-dependent serine/threonine-protein kinase that is involved in positive and negative regulation of cell proliferation, apoptosis, differentiation, migration and adhesion, tumorigenesis, cardiac hypertrophy, angiogenesis, platelet function and inflammation, by directly phosphorylating targets such as RAF1, BCL2, CSPG4, TNNT2/CTNT, or activating signaling cascade involving MAPK1/3 (ERK1/2) and RAP1GAP. Involved in cell proliferation and cell growth arrest by positive and negative regulation of the cell cycle. Can promote cell growth by phosphorylating and activating RAF1, which mediates the activation of the MAPK/ERK signaling cascade, and/or by up-regulating CDKN1A, which facilitates active cyclin-dependent kinase (CDK) complex formation in glioma cells. In intestinal cells stimulated by the phorbol ester PMA, can trigger a cell cycle arrest program which is associated with the accumulation of the hyper-phosphorylated growth-suppressive form of RB1 and induction of the CDK inhibitors CDKN1A and CDKN1B. Exhibits anti-apoptotic function in glioma cells and protects them from apoptosis by suppressing the p53/TP53-mediated activation of IGFBP3, and in leukemia cells mediates anti-apoptotic action by phosphorylating BCL2. During macrophage differentiation induced by macrophage colony-stimulating factor (CSF1), is translocated to the nucleus and is associated with macrophage development. After wounding, translocates from focal contacts to lamellipodia and participates in the modulation of desmosomal adhesion. Plays a role in cell motility by phosphorylating CSPG4, which induces association of CSPG4 with extensive lamellipodia at the cell periphery and polarization of the cell accompanied by increases in cell motility. During chemokine-induced CD4(+) T cell migration, phosphorylates CDC42-guanine exchange factor DOCK8 resulting in its dissociation from LRCH1 and the activation of GTPase CDC42 (PubMed:28028151). Is highly expressed in a number of cancer cells where it can act as a tumor promoter and is implicated in malignant phenotypes of several tumors such as gliomas and breast cancers. Negatively regulates myocardial contractility and positively regulates angiogenesis, platelet aggregation and thrombus formation in arteries. Mediates hypertrophic growth of neonatal cardiomyocytes, in part through a MAPK1/3 (ERK1/2)-dependent signaling pathway, and upon PMA treatment, is required to induce cardiomyocyte hypertrophy up to heart failure and death, by increasing protein synthesis, protein-DNA ratio and cell surface area. Regulates cardiomyocyte function by phosphorylating cardiac troponin T (TNNT2/CTNT), which induces significant reduction in actomyosin ATPase activity, myofilament calcium sensitivity and myocardial contractility. In angiogenesis, is required for full endothelial cell migration, adhesion to vitronectin (VTN), and vascular endothelial growth factor A (VEGFA)-dependent regulation of kinase activation and vascular tube formation. Involved in the stabilization of VEGFA mRNA at post-transcriptional level and mediates VEGFA-induced cell proliferation. In the regulation of calcium-induced platelet aggregation, mediates signals from the CD36/GP4 receptor for granule release, and activates the integrin heterodimer ITGA2B-ITGB3 through the RAP1GAP pathway for adhesion. During response to lipopolysaccharides (LPS), may regulate selective LPS-induced macrophage functions involved in host defense and inflammation. But in some inflammatory responses, may negatively regulate NF-kappa-B-induced genes, through IL1A-dependent induction of NF-kappa-B inhibitor alpha (NFKBIA/IKBA). Upon stimulation with 12-O-tetradecanoylphorbol-13-acetate (TPA), phosphorylates EIF4G1, which modulates EIF4G1 binding to MKNK1 and may be involved in the regulation of EIF4E phosphorylation. Phosphorylates KIT, leading to inhibition of KIT activity. Phosphorylates ATF2 which promotes cooperation between ATF2 and JUN, activating transcription.